Pdha1 (MGI:MGI:97532)
GO-CAM causal activity model. Organism: Mus musculus.

Annotated activities:
- Pdha1 acts causally upstream of or within pyruvate decarboxylation to acetyl-CoA (occurs in skeletal muscle) [PMID 18586888]
- Pdha1 acts causally upstream of or within pyruvate decarboxylation to acetyl-CoA (occurs in cardiac muscle tissue) [PMID 18586888]
- Pdha1 has pyruvate dehydrogenase (acetyl-transferring) activity; occurs in cardiac muscle tissue [PMID 18586888]
- Pdha1 has pyruvate dehydrogenase (acetyl-transferring) activity [PMID 11708858]
- Pdha1 has pyruvate dehydrogenase (acetyl-transferring) activity; occurs in skeletal muscle [PMID 18586888]
Other statements:
- Pdha1 (located in mitochondrion (part of Purkinje cell)) [PMID 28376086]
- Pdha1 (located in mitochondrion (part of brain)) [PMID 14651853]
- Pdha1 (located in mitochondrion (part of heart)) [PMID 14651853]
- Pdha1 (located in mitochondrion (part of liver)) [PMID 14651853]
- Pdha1 (located in mitochondrion (part of metanephros)) [PMID 14651853]
- Pdha1 (located in mitochondrion) [PMID 18614015]